PdxR regulon
Oceanobacillus iheyensis HTE831, RegPrecise 3

Biological process: Pyridoxine biosynthesis
Effector: Pyridoxal-5-phosphate
Regulator family: GntR/MocR
Regulator locus tag: OB2688
Regulog: PdxR - Bacillales
Regulator type: Transcription factor
Size: 2 genes in 1 operons
Method: comparative genomics reconstruction; positions are relative to the first gene's start codon

Regulated operons:
- pdxS-pdxT. Site: ACTGACCT-(16)-ATTGGCAC-(8)-ATATCAAT at -103 (score 11.8). Genes: pdxS (OB2687): Pyridoxine biosynthesis glutamine amidotransferase, synthase subunit (EC 2.4.2.-); pdxT (OB2686): Pyridoxine biosynthesis glutamine amidotransferase, glutaminase subunit (EC 2.4.2.-).
